iEC1349_Crooks: Lipopolysaccharide Biosynthesis / Recycling
Organism: Escherichia coli ATCC 8739
62 reactions and 47 genes.
The model file names no subsystems; reactions are grouped by the subsystem or pathway that their identifiers have in BiGG, VMH, KEGG or MetaCyc, so a group may be only a fragment of its pathway.

1. Enterobacterial common antigen (x4) core oligosaccharide lipid A transport via ABC system (periplasm to extracellular) (ECA4COLIPAabctex)
   ATP [cytosol] + (enterobacterial common antigen)x4 core oligosaccharide lipid A [periplasm] + H2O [cytosol] => ADP [cytosol] + (enterobacterial common antigen)x4 core oligosaccharide lipid A [extracellular space] + H+ [cytosol] + Phosphate [cytosol]
   Genes: ECOLC_RS02660 and ECOLC_RS02655 and ECOLC_RS02665 and ECOLC_RS20180 and ECOLC_RS20175

2. Enterobacterial common antigen transferase (flippase, cytoplasm to periplasm) (ECAtpp)
   Undecaprenyl-diphospho N-acetylglucosamine-N-acetylmannosaminuronate-N-acetamido-4,6-dideoxy-D-galactose [cytosol] => Undecaprenyl-diphospho N-acetylglucosamine-N-acetylmannosaminuronate-N-acetamido-4,6-dideoxy-D-galactose [periplasm]
   Genes: ECOLC_RS22730

3. Enterobacterial common antigen polymerase (periplasm) (ECAP3pp)
   (enterobacterial common antigen)x3 undecaprenyl-diphosphate + Undecaprenyl-diphospho N-acetylglucosamine-N-acetylmannosaminuronate-N-acetamido-4,6-dideoxy-D-galactose => (enterobacterial common antigen)x4 undecaprenyl-diphosphate + H+ + Undecaprenyl diphosphate  (periplasm)
   Genes: ECOLC_RS22720 and ECOLC_RS22765

4. Lipid A core kinase (periplasm) (COLIPAKpp)
   Core oligosaccharide lipid A + Undecaprenyl diphosphate => Core oligosaccharide lipid A diphosphate + Undecaprenyl phosphate  (periplasm)
   Genes: ECOLC_RS07890

5. Core oligosaccharide lipid A diphosphate transport via ABC system (periplasm to extracellular) (COLIPAPabctex)
   ATP [cytosol] + Core oligosaccharide lipid A diphosphate [periplasm] + H2O [cytosol] => ADP [cytosol] + Core oligosaccharide lipid A diphosphate [extracellular space] + H+ [cytosol] + Phosphate [cytosol]
   Genes: ECOLC_RS02660 and ECOLC_RS02655 and ECOLC_RS02665 and ECOLC_RS20180 and ECOLC_RS20175

6. Undecaprenyl phosphate transport (cytoplasm to periplasm) (UDCPPtppi)
   Undecaprenyl phosphate [periplasm] => Undecaprenyl phosphate [cytosol]

7. Undecaprenyl phosphate-L-Ara4FN transferase (UPLA4FNT)
   Undecaprenyl phosphate + Uridine 5''-diphospho-{beta}-4-deoxy-4-formamido-L-arabinose => Undecaprenyl phosphate-4-amino-4-formyl-L-arabinose + UDP  (cytosol)
   Genes: ECOLC_RS07480

8. Undecaprenyl phosphate-L-Ara4FN formylase (UPLA4FNF)
   H2O + Undecaprenyl phosphate-4-amino-4-formyl-L-arabinose => Formate + Undecaprenyl phosphate-4-amino-4-deoxy-L-arabinose  (cytosol)
   Genes: ECOLC_RS07470

9. Transport (cytoplasm to periplasm) (ULA4Ntppi)
   Undecaprenyl phosphate-4-amino-4-deoxy-L-arabinose [cytosol] => Undecaprenyl phosphate-4-amino-4-deoxy-L-arabinose [periplasm]
   Genes: ECOLC_RS07460 and ECOLC_RS07455

10. 4-amino-4-deoxy-L-arabinotransferase (LPS lipid A modification, periplasmic face of membrane)) (LA4NTpp)
   Core oligosaccharide lipid A + Undecaprenyl phosphate-4-amino-4-deoxy-L-arabinose => 4-Amino-4-deoxy-L-arabinose modified core oligosaccharide lipid A + Undecaprenyl phosphate  (periplasm)
   Genes: ECOLC_RS07465

11. Arabinose modified core oligosaccharide lipid A transport via ABC system (periplasm to extracellular) (ACOLIPAabctex)
   4-Amino-4-deoxy-L-arabinose modified core oligosaccharide lipid A [periplasm] + ATP [cytosol] + H2O [cytosol] => 4-Amino-4-deoxy-L-arabinose modified core oligosaccharide lipid A [extracellular space] + ADP [cytosol] + H+ [cytosol] + Phosphate [cytosol]
   Genes: ECOLC_RS02660 and ECOLC_RS02655 and ECOLC_RS02665 and ECOLC_RS20180 and ECOLC_RS20175

12. Enterobacterial common antigen polymerase (periplasm) (ECAP1pp)
   2 Undecaprenyl-diphospho N-acetylglucosamine-N-acetylmannosaminuronate-N-acetamido-4,6-dideoxy-D-galactose => (enterobacterial common antigen)x2 undecaprenyl-diphosphate + H+ + Undecaprenyl diphosphate  (periplasm)
   Genes: ECOLC_RS22720 and ECOLC_RS22765

13. Enterobacterial common antigen polymerase (periplasm) (ECAP2pp)
   (enterobacterial common antigen)x2 undecaprenyl-diphosphate + Undecaprenyl-diphospho N-acetylglucosamine-N-acetylmannosaminuronate-N-acetamido-4,6-dideoxy-D-galactose => (enterobacterial common antigen)x3 undecaprenyl-diphosphate + H+ + Undecaprenyl diphosphate  (periplasm)
   Genes: ECOLC_RS22720 and ECOLC_RS22765

14. Glucosyltransferase I (LPS core synthesis) (GLCTR1)
   Inner core oligosaccharide lipid A (E coli) + UDPglucose => Glucosyl-inner core oligosaccharide lipid A + H+ + UDP  (cytosol)
   Genes: ECOLC_RS00430

15. Glucosyltransferase II (LPS core synthesis) (GLCTR2)
   Galactosyl-glucosyl-inner core oligosaccharide lipid A + UDPglucose => Glucosyl-galactosyl-glucosyl-inner core oligosaccharide lipid A + H+ + UDP  (cytosol)
   Genes: ECOLC_RS00440

16. Glucosyltransferase III (LPS core synthesis) (GLCTR3)
   Glucosyl-galactosyl-glucosyl-inner core oligosaccharide lipid A + UDPglucose => Glucosyl-glucosyl-galactosyl-glucosyl-inner core oligosaccharide lipid A + H+ + UDP  (cytosol)
   Genes: ECOLC_RS00445

17. KDO(2)-lipid IV A transport via ABC system (periplasm to extracellular) (K2L4Aabctex)
   ATP [cytosol] + H2O [cytosol] + KDO(2)-lipid IV(A) [periplasm] => ADP [cytosol] + H+ [cytosol] + KDO(2)-lipid IV(A) [extracellular space] + Phosphate [cytosol]
   Genes: ECOLC_RS02660 and ECOLC_RS02655 and ECOLC_RS02665 and ECOLC_RS20180 and ECOLC_RS20175

18. 3-deoxy -D-manno-octulosonic -acid 8-phosphate synthase (KDOPS), EC 2.5.1.55
   D-Arabinose 5-phosphate + H2O + Phosphoenolpyruvate => 3-Deoxy-D-manno-octulosonate 8-phosphate + Phosphate  (cytosol)
   Genes: ECOLC_RS12930

19. 3-deoxy-manno-octulosonate-8-phosphatase (KDOPP), EC 3.1.3.45
   H2O + 3-Deoxy-D-manno-octulosonate 8-phosphate => 3-Deoxy-D-manno-2-octulosonate + Phosphate  (cytosol)
   Genes: ECOLC_RS02670

20. 3-deoxy-manno-octulosonate cytidylyltransferase (KDOCT2), EC 2.7.7.38
   CTP + 3-Deoxy-D-manno-2-octulosonate => CMP-3-deoxy-D-manno-octulosonate + Diphosphate  (cytosol)
   Genes: ECOLC_RS14390

21. 3-deoxy-D-manno-octulosonic acid transferase (MOAT), EC 2.4.99.12
   CMP-3-deoxy-D-manno-octulosonate + 2,3,2'3'-Tetrakis(beta-hydroxymyristoyl)-D-glucosaminyl-1,6-beta-D-glucosamine 1,4'-bisphosphate => CMP + H+ + KDO-lipid IV(A)  (cytosol)
   Genes: ECOLC_RS00420

22. 3-deoxy-D-manno-octulosonic acid transferase (MOAT2), EC 2.4.99.13
   CMP-3-deoxy-D-manno-octulosonate + KDO-lipid IV(A) => CMP + H+ + KDO(2)-lipid IV(A)  (cytosol)
   Genes: ECOLC_RS00420

23. Endotoxin Synthesis (lauroyl transferase) (EDTXS1), EC 2.3.1.241
   Dodecanoyl-ACP (n-C12:0ACP) + KDO(2)-lipid IV(A) => Acyl carrier protein + KDO(2)-lipid IV(A) with laurate  (cytosol)
   Genes: ECOLC_RS13650

24. UDP-N-acetylglucosamine acyltransferase (UAGAAT), EC 2.3.1.129
   (R)-3-Hydroxytetradecanoyl-[acyl-carrier protein] + UDP-N-acetyl-D-glucosamine <=> Acyl carrier protein + UDP-3-O-(3-hydroxytetradecanoyl)-N-acetylglucosamine  (cytosol)
   Genes: ECOLC_RS13450 and ECOLC_RS18700

25. UDP-3-O-acetylglucosamine deacetylase (UHGADA), EC 3.5.1.108
   H2O + UDP-3-O-(3-hydroxytetradecanoyl)-N-acetylglucosamine => Acetate + UDP-3-O-(3-hydroxytetradecanoyl)-D-glucosamine  (cytosol)
   Genes: ECOLC_RS19125

26. UDP-3-O-(3-hydroxymyristoyl)glucosamine acyltransferase (U23GAAT), EC 2.3.1.191
   (R)-3-Hydroxytetradecanoyl-[acyl-carrier protein] + UDP-3-O-(3-hydroxytetradecanoyl)-D-glucosamine => Acyl carrier protein + H+ + UDP-2,3-bis(3-hydroxytetradecanoyl)glucosamine  (cytosol)
   Genes: lpxD

27. UDP-sugar hydrolase (USHD), EC 3.6.1.54
   H2O + UDP-2,3-bis(3-hydroxytetradecanoyl)glucosamine => 2 H+ + 2,3-Bis(3-hydroxytetradecanoyl)-beta-D-glucosaminyl 1-phosphate + UMP  (cytosol)
   Genes: ECOLC_RS16670

28. Lipid A disaccaride synthase (LPADSS), EC 2.4.1.182
   2,3-Bis(3-hydroxytetradecanoyl)-beta-D-glucosaminyl 1-phosphate + UDP-2,3-bis(3-hydroxytetradecanoyl)glucosamine => H+ + Lipid A Disaccharide + UDP  (cytosol)
   Genes: ECOLC_RS18695

29. Tetraacyldisaccharide 4'kinase (TDSK), EC 2.7.1.130
   ATP + Lipid A Disaccharide => ADP + H+ + 2,3,2'3'-Tetrakis(beta-hydroxymyristoyl)-D-glucosaminyl-1,6-beta-D-glucosamine 1,4'-bisphosphate  (cytosol)
   Genes: ECOLC_RS14405

30. Endotoxin Synthesis (myristoyl transferase) (EDTXS2), EC 2.3.1.243
   KDO(2)-lipid IV(A) with laurate + Myristoyl-ACP (n-C14:0ACP) => Acyl carrier protein + KDO(2)-lipid (A)  (cytosol)
   Genes: ECOLC_RS09535

31. Heptosyltransferase I (LPS core synthesis) (HEPT1), EC 2.4
   ADP-L-glycero-D-manno-heptose + KDO(2)-lipid (A) => ADP + H+ + Heptosyl-kdo2-lipidA  (cytosol)
   Genes: ECOLC_RS00470

32. Heptosyltransferase II (LPS core synthesis) (HEPT2), EC 2
   ADP-L-glycero-D-manno-heptose + Heptosyl-kdo2-lipidA => ADP + H+ + Heptosyl-heptosyl-kdo2-lipidA  (cytosol)
   Genes: ECOLC_RS00475

33. LPS heptose kinase I (LPS core synthesis) (HEPK1)
   ATP + Heptosyl-heptosyl-kdo2-lipidA => ADP + H+ + Phospho-heptosyl-heptosyl-kdo2-lipidA  (cytosol)
   Genes: ECOLC_RS00435

34. Heptosyltransferase III (LPS core synthesis) (HEPT3)
   ADP-L-glycero-D-manno-heptose + Phospho-heptosyl-heptosyl-kdo2-lipidA => ADP + H+ + Heptosyl-phospho-heptosyl-heptosyl-kdo2-lipidA  (cytosol)
   Genes: ECOLC_RS00425

35. LPS heptose kinase II (LPS core synthesis) (HEPK2)
   ATP + Heptosyl-phospho-heptosyl-heptosyl-kdo2-lipidA => ADP + H+ + Phospho-heptosyl-phospho-heptosyl-heptosyl-kdo2-lipidA  (cytosol)
   Genes: ECOLC_RS00450

36. LPS heptose kinase II  LPS core synthesis (HEPKA2)
   ATP + Heptosyl-phospho-heptosyl-heptosyl-kdo2-lipidA => ADP + H+ + R1 inner core oligosaccharide lipid A E coli  (cytosol)
   Genes: ECOLC_RS00450

37. Lipid A transport via ABC system (periplasm) (LIPAabcpp)
   ATP [cytosol] + H2O [cytosol] + KDO(2)-lipid (A) [cytosol] => ADP [cytosol] + H+ [cytosol] + KDO(2)-lipid (A) [periplasm] + Phosphate [cytosol]
   Genes: ECOLC_RS14410

38. Lipid A transport via ABC system (periplasm to extracellular) (LIPAabctex)
   ATP [cytosol] + H2O [cytosol] + KDO(2)-lipid (A) [periplasm] => ADP [cytosol] + H+ [cytosol] + KDO(2)-lipid (A) [extracellular space] + Phosphate [cytosol]
   Genes: ECOLC_RS02660 and ECOLC_RS02655 and ECOLC_RS02665 and ECOLC_RS20180 and ECOLC_RS20175

39. Lipid A:hexadecanoate transferase (n-C16:0) (extracellular membrane) (LIPAHTex)
   H+ + Hexadecanoate (n-C16:0) + KDO(2)-lipid (A) => H2O + Hepta-acylated KDO(2)-lipid (A)  (extracellular space)
   Genes: pagP

40. Phosphoethanolamine transferase (c-C16:1) (PETNT161pp)
   KDO(2)-lipid (A) + Phosphatidylethanolamine (dihexadec-9enoyl, n-C16:1) => 1,2-Diacyl-sn-glycerol (dihexadec-9-enoyl, n-C16:1) + Phosphoethanolamine KDO(2)-lipid (A)  (periplasm)
   Genes: ECOLC_RS00880

41. Phosphoethanolamine lipid A transport via ABC system (periplasm to extracellular) (ENLIPAabctex)
   ATP [cytosol] + Phosphoethanolamine KDO(2)-lipid (A) [periplasm] + H2O [cytosol] => ADP [cytosol] + Phosphoethanolamine KDO(2)-lipid (A) [extracellular space] + H+ [cytosol] + Phosphate [cytosol]
   Genes: ECOLC_RS02660 and ECOLC_RS02655 and ECOLC_RS02665 and ECOLC_RS20180 and ECOLC_RS20175

42. Phosphoethanolamine transferase (c-C16:1) (PETNT181pp)
   KDO(2)-lipid (A) + Phosphatidylethanolamine (dioctadec-11-enoyl, n-C18:1) => 1,2-Diacyl-sn-glycerol (dioctadec-11-enoyl, n-C18:1) + Phosphoethanolamine KDO(2)-lipid (A)  (periplasm)
   Genes: ECOLC_RS00880

43. Endotoxin Synthesis (palmitoleoyl ACP) (EDTXS3)
   Cis-hexadec-9-enoyl-[acyl-carrier protein] (n-C16:1) + KDO(2)-lipid IV(A) => Acyl carrier protein + KDO(2)-lipid IV(A) with palmitoleoyl  (cytosol)
   Genes: ECOLC_RS06945

44. Endotoxin Synthesis (myristoyl transferase) (EDTXS4)
   KDO(2)-lipid IV(A) with palmitoleoyl + Myristoyl-ACP (n-C14:0ACP) => Acyl carrier protein + Cold adapted KDO(2)-lipid (A)  (cytosol)
   Genes: ECOLC_RS09535

45. Lipid (cold) A transport via ABC system (periplasm) (LIPACabcpp)
   ATP [cytosol] + H2O [cytosol] + Cold adapted KDO(2)-lipid (A) [cytosol] => ADP [cytosol] + H+ [cytosol] + Cold adapted KDO(2)-lipid (A) [periplasm] + Phosphate [cytosol]
   Genes: ECOLC_RS14410

46. Cold lipid A transport via ABC system (periplasm to extracellular) (CLIPAabctex)
   ATP [cytosol] + H2O [cytosol] + Cold adapted KDO(2)-lipid (A) [periplasm] => ADP [cytosol] + H+ [cytosol] + Cold adapted KDO(2)-lipid (A) [extracellular space] + Phosphate [cytosol]
   Genes: ECOLC_RS02660 and ECOLC_RS02655 and ECOLC_RS02665 and ECOLC_RS20180 and ECOLC_RS20175

47. Glucosyltransferase II (LPS O16 antigen biosynthesis) (O16GLCT2)
   Galactofuranosyl-glucosyl-O-acetyl-rhamanosyl-N-acetylglucosamyl-undecaprenyl diphosphate + UDPglucose => H+ + O16 antigen undecaprenyl diphosphate + UDP  (cytosol)

48. O16 antigen (x4) core oligosaccharide lipid A transport via ABC system (periplasm to extracellular) (O16A4COLIPAabctex)
   ATP [cytosol] + H2O [cytosol] + (O16 antigen)x4 core oligosaccharide lipid A [periplasm] => ADP [cytosol] + H+ [cytosol] + (O16 antigen)x4 core oligosaccharide lipid A [extracellular space] + Phosphate [cytosol]
   Genes: ECOLC_RS02660 and ECOLC_RS02655 and ECOLC_RS02665 and ECOLC_RS20180 and ECOLC_RS20175

49. Sedoheptulose 7-phosphate isomerase (S7PI), EC 5.3.1.28
   Sedoheptulose 7-phosphate => D-Glycero-D-manno-heptose 7-phosphate  (cytosol)
   Genes: ECOLC_RS18240

50. D-glycero-D-manno-heptose 7-phosphate kinase (GMHEPK)
   ATP + D-Glycero-D-manno-heptose 7-phosphate => ADP + D-Glycero-D-manno-heptose 1,7-bisphosphate + H+  (cytosol)
   Genes: ECOLC_RS03430

51. D-glycero-D-manno-heptose 1,7-bisphosphate phosphatase (GMHEPPA)
   D-Glycero-D-manno-heptose 1,7-bisphosphate + H2O => D-Glycero-D-manno-heptose 1-phosphate + Phosphate  (cytosol)
   Genes: ECOLC_RS18600

52. D-glycero-D-manno-hepose 1-phosphate adenyltransferase (GMHEPAT), EC 2.7.7.70
   ATP + D-Glycero-D-manno-heptose 1-phosphate + H+ => ADP-D-glycero-D-manno-heptose + Diphosphate  (cytosol)
   Genes: ECOLC_RS03430

53. ADP-D-glycero-D-manno-heptose epimerase (AGMHE), EC 5.1.3.20
   ADP-D-glycero-D-manno-heptose => ADP-L-glycero-D-manno-heptose  (cytosol)
   Genes: ECOLC_RS00480

54. UDP-glucuronate C-4'' decarboxylase (UDPGDC), EC 1.1.1.305
   Nicotinamide adenine dinucleotide + UDP-D-glucuronate => CO2 + Nicotinamide adenine dinucleotide - reduced + UDP-4-keto-pyranose  (cytosol)
   Genes: ECOLC_RS07475

55. UDP-4''-ketopentose:UDP-4-amino-4-deoxy-L-arabinose aminotransferase (UDPKAAT), EC 2.6.1.87
   L-Glutamate + UDP-4-keto-pyranose <=> 2-Oxoglutarate + Uridine 5''-diphospho-{beta}-4-deoxy-4-amino-L-arabinose  (cytosol)
   Genes: ECOLC_RS07485

56. UDP-L-Ara4N formyltransferase (ULA4NFT), EC 2.1.2.13
   10-Formyltetrahydrofolate + Uridine 5''-diphospho-{beta}-4-deoxy-4-amino-L-arabinose => H+ + 5,6,7,8-Tetrahydrofolate + Uridine 5''-diphospho-{beta}-4-deoxy-4-formamido-L-arabinose  (cytosol)
   Genes: ECOLC_RS07475

57. LPS heptose kinase II  LPS core synthesis (HEPKB2)
   ATP + Heptosyl phospho heptosyl heptosyl kdo2 lipidA with laurate => ADP + H+ + R1 inner core oligosaccharide lipid A E coli with laurate  (cytosol)
   Genes: ECOLC_RS00450

58. Core oligosaccharide lipid A transport via ABC system (periplasm) (COLIPAabcpp)
   ATP [cytosol] + Core oligosaccharide lipid A [cytosol] + H2O [cytosol] => ADP [cytosol] + Core oligosaccharide lipid A [periplasm] + H+ [cytosol] + Phosphate [cytosol]
   Genes: ECOLC_RS14410

59. Core oligosaccharide lipid A transport via ABC system (periplasm to extracellular) (COLIPAabctex)
   ATP [cytosol] + Core oligosaccharide lipid A [periplasm] + H2O [cytosol] => ADP [cytosol] + Core oligosaccharide lipid A [extracellular space] + H+ [cytosol] + Phosphate [cytosol]
   Genes: ECOLC_RS02660 and ECOLC_RS02655 and ECOLC_RS02665 and ECOLC_RS20180 and ECOLC_RS20175

60. Core oligosaccharide lipid A:hexadecanoate transferase (n-C16:0) (extracellular membrane) (LIPAHT2ex)
   Core oligosaccharide lipid A + H+ + Hexadecanoate (n-C16:0) => H2O + Hepta-acylated core oligosaccharide lipid A (E. coli)  (extracellular space)
   Genes: pagP

61. Phosphoethanolamine lipid IVa transport via vector periplasm to extracellular (ENLIPIDAt1ex)
   Periplasmic lipid A binding protein + 1' Phosphoethanolamin lipidIVa => 1' Phosphoethanolamin lipidIVa  (periplasm)
   Genes: (ECOLC_RS02655 and ECOLC_RS20180 and ECOLC_RS20175) or (ECOLC_RS02655 and ECOLC_RS20180 and ECOLC_RS20175 and ECOLC_RS02665)

62. Phosphoethanolamine lipid IVa transport via vector periplasm to extracellular (ENLIPIDAt2ex)
   1' Phosphoethanolamin lipidIVa [periplasm] => Periplasmic lipid A binding protein [periplasm] + 1' Phosphoethanolamin lipidIVa [extracellular space]
   Genes: ECOLC_RS19330 and ECOLC_RS16175